Causal activity model. Organism: Danio rerio.

1. activity of hcrt [PMID 38490200]
   is causally upstream of or within sleep [PMID 38490200]

Gene products: hcrt

Model: Sleep enabled by hcrt Drer